# DesT regulon

Organism: Pseudomonas fluorescens Pf-5
Source: RegPrecise 3
Regulator type: Transcription factor
Regulation mode: repressor
Size: 2 genes in 2 operons
Method: comparative genomics reconstruction; positions are relative to the first gene's start codon

Regulated operons:
- fabA. Site: AGTGCACAAGTGTACATT at -150 (score 5.9). Genes: fabA (PFL_1737): 3-hydroxydecanoyl-[acyl-carrier-protein] dehydratase (EC 4.2.1.60).
- plsC. Site: AGTGCACATCCGTACACT at -51 (score 5.4). Genes: plsC (PFL_1839): 1-acyl-sn-glycerol-3-phosphate acyltransferase (EC 2.3.1.51).

Biological process: Fatty acid biosynthesis
Effector: Unsaturated acyl-CoA; Unsaturated acyl-ACP
Regulator family: TetR
Regulator locus tag: PFL_0610
Regulog: DesT - Pseudomonadaceae
